# Enolase (gene ENO, UniProt Q2GD37, HMDBP13314); also called 2-phospho-D-glycerate hydro-lyase, 2-phosphoglycerate dehydratase

Organism: Ehrlichia sennetsu str. Miyayama
EC: 4.2.1.11
Specific function: Catalyzes the reversible conversion of 2-phosphoglycerate into phosphoenolpyruvate. It is essential for the degradation of carbohydrates via glycolysis.
Domains: Enolase_C (PF00113), Enolase_N (PF03952)

## Pathways
Biosynthesis of amino acids (map01230); Biosynthesis of secondary metabolites (map01110); Carbon metabolism (map01200); glycolysis; Glycolysis / Gluconeogenesis (map00010); Methane metabolism (map00680); Microbial metabolism in diverse environments (map01120); RNA degradation (map03018)

## Gene Ontology
Biological process: glycolysis
Cellular component: cell surface; extracellular region; phosphopyruvate hydratase complex
Molecular function: magnesium ion binding; phosphopyruvate hydratase activity

## References
PMID 16482227